RAB21: pathway-derived functional interactions
Reactome functional interaction network. Organism: Homo sapiens.

- RAB21 is acted on by [catalysis] ANKRD27, SBF1, SBF2.
- RAB21 is functionally linked, without direction, to [same complex] CHM, CHML, GDI1, GDI2.